Reaction: NADP+ + NH3 + 2-Oxoadipate <-> H+ + H2O + NADPH + 2-Aminomuconate (SABIO-RK)
Pathways: Metabolic pathways; Tryptophan metabolism
KEGG Reaction: R01938